Organism: Levilactobacillus brevis (strain ATCC 367 / BCRC 12310 / CIP 105137 / JCM 1170 / LMG 11437 / NCIMB 947 / NCTC 947) (Lactobacillus brevis)

Member: Galactokinase, gene galK (LVIS_1904), UniProt Q03PA8, EC 2.7.1.6
  alpha-D-galactose + ATP = alpha-D-galactose 1-phosphate + ADP + H(+) [RHEA:13553]
  Location: Cytoplasm
  Evidence for the pathway: by sequence model

Pathway: galactose metabolism (carbohydrate metabolism) in Levilactobacillus brevis (strain ATCC 367 / BCRC 12310 / CIP 105137 / JCM 1170 / LMG 11437 / NCIMB 947 / NCTC 947) (Lactobacillus brevis).
